Organism: Bacillus mycoides (strain KBAB4) (Bacillus weihenstephanensis)

Sub-pathway: (S)-dihydroorotate from bicarbonate
Step 1 of 3: Carbamoyl phosphate synthase large chain, gene carB (BcerKBAB4_3713), UniProt A9VTC6, EC 6.3.4.16, 6.3.5.5
  hydrogencarbonate + L-glutamine + 2 ATP + H2O = carbamoyl phosphate + L-glutamate + 2 ADP + phosphate + 2 H(+) [RHEA:18633]
  hydrogencarbonate + NH4(+) + 2 ATP = carbamoyl phosphate + 2 ADP + phosphate + 2 H(+) [RHEA:18029]
  Cofactors: Mg(2+), Mn(2+)
  Function: Large subunit of the glutamine-dependent carbamoyl phosphate synthetase (CPSase). CPSase catalyzes the formation of carbamoyl phosphate from the ammonia moiety of glutamine, carbonate, and phosphate donated by ATP, constituting the first step of 2 biosynthetic pathways, one leading to arginine and/or urea and the other to pyrimidine nucleotides. The large subunit (synthetase) binds the substrates ammonia (free or transferred from glutamine from the small subunit), hydrogencarbonate and ATP and carries out an ATP-coupled ligase reaction, activating hydrogencarbonate by forming carboxy phosphate which reacts with ammonia to form carbamoyl phosphate.
  Evidence for the pathway: by sequence model
Step 2 of 3: Aspartate carbamoyltransferase catalytic subunit, gene pyrB (BcerKBAB4_3716), UniProt A9VTC9, EC 2.1.3.2
  carbamoyl phosphate + L-aspartate = N-carbamoyl-L-aspartate + phosphate + H(+) [RHEA:20013]
  Evidence for the pathway: by sequence model
Step 3 of 3: Dihydroorotase, gene pyrC (BcerKBAB4_3715), UniProt A9VTC8, EC 3.5.2.3
  (S)-dihydroorotate + H2O = N-carbamoyl-L-aspartate + H(+) [RHEA:24296]
  Cofactors: Zn(2+)
  Function: Catalyzes the reversible cyclization of carbamoyl aspartate to dihydroorotate.
  Evidence for the pathway: by sequence model

Sub-pathway: orotate from (S)-dihydroorotate (NAD(+) route)
Step 1 of 1: Dihydroorotate dehydrogenase B (NAD(+)), catalytic subunit, gene pyrD (BcerKBAB4_3711), UniProt A9VTC4, EC 1.3.1.14
  (S)-dihydroorotate + NAD(+) = orotate + NADH + H(+) [RHEA:13513]
  Cofactors: FMN
  Location: Cytoplasm
  Function: Catalyzes the conversion of dihydroorotate to orotate with NAD(+) as electron acceptor.
Step 1 of 1: Dihydroorotate dehydrogenase B (NAD(+)), electron transfer subunit, gene pyrK (BcerKBAB4_3712), UniProt A9VTC5
  Cofactors: [2Fe-2S] cluster, FAD
  Function: Responsible for channeling the electrons from the oxidation of dihydroorotate from the FMN redox center in the PyrD type B subunit to the ultimate electron acceptor NAD(+).
  Evidence for the pathway: by sequence model

Sub-pathway: UMP from orotate
Step 1 of 2: Orotate phosphoribosyltransferase, gene pyrE (BcerKBAB4_3709), UniProt A9VTC2, EC 2.4.2.10
  orotidine 5'-phosphate + diphosphate = orotate + 5-phospho-alpha-D-ribose 1-diphosphate [RHEA:10380]
  Cofactors: Mg(2+)
  Evidence for the pathway: by sequence model
Step 2 of 2: Orotidine 5'-phosphate decarboxylase, gene pyrF (BcerKBAB4_3710), UniProt A9VTC3, EC 4.1.1.23
  orotidine 5'-phosphate + H(+) = UMP + CO2 [RHEA:11596]
  Evidence for the pathway: by sequence model

Pathway: UMP biosynthesis via de novo pathway (pyrimidine metabolism) in Bacillus mycoides (strain KBAB4) (Bacillus weihenstephanensis).
